Ortholog: LysR family transcriptional regulator, regulator for genes of the gallate degradation pathway
KEGG ortholog K16516
Symbol: galR

[Functional classification]
  KEGG Orthology (KO) > Brite Hierarchies > Protein families: genetic information processing > Transcription factors
  Transcription factors > Prokaryotic type > Helix-turn-helix > LysR family

[Cross-references]
  COG: COG0583

[References]
  Nogales J et al. Unravelling the gallic acid degradation pathway in bacteria: the gal cluster from Pseudomonas putida. Mol Microbiol 79:359-74 (2011) doi:10.1111/j.1365-2958.2010.07448.x
